Carbaryl
Anopheles gambiae, Comparative Toxicogenomics Database, MeSH D012721

Interactions in context:
- Carbaryl binds to and results in decreased activity of ACE1 protein (PMID 19607916)
